Reduced, mucosal defense leads to Activated, gastric ulcer formation
Key event relationship 1536, AOP-Wiki
Upstream event: Reduced, mucosal defense
Downstream event: Activated, gastric ulcer formation

Part of:
- NSAID induced PTGS1 inactivation to gastric ulcer (AOP 227)
- Helicobacter pylori to gastric ulcer (AOP 229)